iSFxv_1172: Cell Envelope Biosynthesis
Organism: Shigella flexneri 2002017
132 reactions and 50 genes.

1. 3-oxoacyl-[acyl-carrier-protein] reductase (n-C4:0) (3OAR40), EC 1.1.1.100
   Acetoacetyl-ACP + H+ + NADPH <=> (3R)-3-Hydroxyacyl-[acyl-carrier protein] + NADP+  (cytosol)
   Genes: fabG [SFxv_1249]
   MetaNetX MNXR94950

2. 3-hydroxyacyl-[acyl-carrier-protein] dehydratase (n-C4:0) (3HAD40), EC 4.2.1.58
   (3R)-3-Hydroxyacyl-[acyl-carrier protein] => But-2-enoyl-[acyl-carrier protein] + H2O  (cytosol)
   Genes: fabA [SFxv_1034] or fabZ [SFxv_0180]
   MetaNetX MNXR94885

3. Enoyl-[acyl-carrier-protein] reductase (NADH) (n-C4:0) (EAR40x), EC 2.3.1.-
   But-2-enoyl-[acyl-carrier protein] + H+ + NADH => Butyryl-ACP (n-C4:0ACP) + NAD+  (cytosol)
   Genes: fabI [SFxv_1465]
   MetaNetX MNXR97863

4. 3-oxoacyl-[acyl-carrier-protein] synthase (n-C6:0) (3OAS60), EC 2.3.1.86
   Butyryl-ACP (n-C4:0ACP) + H+ + Malonyl-[acyl-carrier protein] => 3-Oxohexanoyl-[acyl-carrier protein] + Acyl carrier protein + CO2  (cytosol)
   Genes: fabF [SFxv_1251] or fabB [SFxv_2644]
   MetaNetX MNXR94963

5. 3-oxoacyl-[acyl-carrier-protein] reductase (n-C6:0) (3OAR60), EC 2.3.1.86, 2.3.1.-, 2.3.1.85, 1.1.1.100
   3-Oxohexanoyl-[acyl-carrier protein] + H+ + NADPH <=> (R)-3-Hydroxyhexanoyl-[acyl-carrier protein] + NADP+  (cytosol)
   Genes: fabG [SFxv_1249]
   KEGG R04953; MetaNetX MNXR94952

6. 3-hydroxyacyl-[acyl-carrier-protein] dehydratase (n-C6:0) (3HAD60), EC 2.3.1.85, 4.2.1.58, 2.3.1.86, 4.2.1.59, 2.3.1.-
   (R)-3-Hydroxyhexanoyl-[acyl-carrier protein] => H2O + Trans-Hex-2-enoyl-[acyl-carrier protein]  (cytosol)
   Genes: fabA [SFxv_1034] or fabZ [SFxv_0180]
   KEGG R04954; MetaNetX MNXR94887

7. Enoyl-[acyl-carrier-protein] reductase (NADH) (n-C6:0) (EAR60x), EC 2.3.1.-
   H+ + NADH + Trans-Hex-2-enoyl-[acyl-carrier protein] => Hexanoyl-ACP (n-C6:0ACP) + NAD+  (cytosol)
   Genes: fabI [SFxv_1465]
   MetaNetX MNXR97865

8. 3-oxoacyl-[acyl-carrier-protein] synthase (n-C8:0) (3OAS80), EC 2.3.1.86
   H+ + Hexanoyl-ACP (n-C6:0ACP) + Malonyl-[acyl-carrier protein] => 3-Oxooctanoyl-[acyl-carrier protein] + Acyl carrier protein + CO2  (cytosol)
   Genes: fabB [SFxv_2644] or fabF [SFxv_1251]
   MetaNetX MNXR94964

9. 3-oxoacyl-[acyl-carrier-protein] reductase (n-C8:0) (3OAR80), EC 2.3.1.86, 2.3.1.-, 2.3.1.85, 1.1.1.100
   3-Oxooctanoyl-[acyl-carrier protein] + H+ + NADPH <=> (R)-3-Hydroxyoctanoyl-[acyl-carrier protein] + NADP+  (cytosol)
   Genes: fabG [SFxv_1249]
   KEGG R04536; MetaNetX MNXR94953

10. 3-hydroxyacyl-[acyl-carrier-protein] dehydratase (n-C8:0) (3HAD80), EC 2.3.1.85, 4.2.1.58, 2.3.1.86, 4.2.1.61, 4.2.1.59, 2.3.1.-
   (R)-3-Hydroxyoctanoyl-[acyl-carrier protein] => H2O + Trans-Oct-2-enoyl-[acyl-carrier protein]  (cytosol)
   Genes: fabA [SFxv_1034] or fabZ [SFxv_0180]
   KEGG R04537; MetaNetX MNXR94888

11. Enoyl-[acyl-carrier-protein] reductase (NADH) (n-C8:0) (EAR80x), EC 2.3.1.-
   H+ + NADH + Trans-Oct-2-enoyl-[acyl-carrier protein] => NAD+ + Octanoyl-ACP (n-C8:0ACP)  (cytosol)
   Genes: fabI [SFxv_1465]
   MetaNetX MNXR97867

12. 3-oxoacyl-[acyl-carrier-protein] synthase (n-C10:0) (3OAS100), EC 2.3.1.86
   H+ + Malonyl-[acyl-carrier protein] + Octanoyl-ACP (n-C8:0ACP) => 3-Oxodecanoyl-[acyl-carrier protein] + Acyl carrier protein + CO2  (cytosol)
   Genes: fabB [SFxv_2644] or fabF [SFxv_1251]
   MetaNetX MNXR94954

13. 3-oxoacyl-[acyl-carrier-protein] reductase (n-C10:0) (3OAR100), EC 2.3.1.86, 2.3.1.-, 2.3.1.85, 1.1.1.100
   3-Oxodecanoyl-[acyl-carrier protein] + H+ + NADPH <=> (R)-3-Hydroxydecanoyl-[acyl-carrier protein] + NADP+  (cytosol)
   Genes: fabG [SFxv_1249]
   KEGG R04534; MetaNetX MNXR94941

14. 3-hydroxyacyl-[acyl-carrier-protein] dehydratase (n-C10:0) (3HAD100), EC 2.3.1.85, 4.2.1.58, 4.2.1.60, 2.3.1.86, 4.2.1.61, 4.2.1.59, 2.3.1.-
   (R)-3-Hydroxydecanoyl-[acyl-carrier protein] => H2O + Trans-Dec-2-enoyl-[acyl-carrier protein]  (cytosol)
   Genes: fabA [SFxv_1034] or fabZ [SFxv_0180]
   KEGG R04535; MetaNetX MNXR94876

15. Enoyl-[acyl-carrier-protein] reductase (NADH) (n-C10:0) (EAR100x), EC 2.3.1.-
   H+ + NADH + Trans-Dec-2-enoyl-[acyl-carrier protein] => Decanoyl-ACP (n-C10:0ACP) + NAD+  (cytosol)
   Genes: fabI [SFxv_1465]
   MetaNetX MNXR97845

16. 3-oxoacyl-[acyl-carrier-protein] synthase (n-C12:0) (3OAS120), EC 2.3.1.86
   Decanoyl-ACP (n-C10:0ACP) + H+ + Malonyl-[acyl-carrier protein] => 3-Oxododecanoyl-[acyl-carrier protein] + Acyl carrier protein + CO2  (cytosol)
   Genes: fabF [SFxv_1251] or fabB [SFxv_2644]
   MetaNetX MNXR94955

17. 3-oxoacyl-[acyl-carrier-protein] reductase (n-C12:0) (3OAR120), EC 2.3.1.86, 2.3.1.-, 2.3.1.85, 1.1.1.100
   3-Oxododecanoyl-[acyl-carrier protein] + H+ + NADPH <=> (R)-3-Hydroxydodecanoyl-[acyl-carrier protein] + NADP+  (cytosol)
   Genes: fabG [SFxv_1249]
   KEGG R04964; MetaNetX MNXR94942

18. 3-hydroxyacyl-[acyl-carrier-protein] dehydratase (n-C12:0) (3HAD120), EC 2.3.1.85, 4.2.1.58, 4.2.1.60, 2.3.1.86, 4.2.1.61, 4.2.1.59, 2.3.1.-
   (R)-3-Hydroxydodecanoyl-[acyl-carrier protein] => H2O + Trans-Dodec-2-enoyl-[acyl-carrier protein]  (cytosol)
   Genes: fabZ [SFxv_0180] or fabA [SFxv_1034]
   KEGG R04965; MetaNetX MNXR94877

19. Enoyl-[acyl-carrier-protein] reductase (NADH) (n-C12:0) (EAR120x), EC 2.3.1.-
   H+ + NADH + Trans-Dodec-2-enoyl-[acyl-carrier protein] => Dodecanoyl-ACP (n-C12:0ACP) + NAD+  (cytosol)
   Genes: fabI [SFxv_1465]
   MetaNetX MNXR97847

20. 3-oxoacyl-[acyl-carrier-protein] synthase (n-C14:0) (3OAS140), EC 2.3.1.86
   Dodecanoyl-ACP (n-C12:0ACP) + H+ + Malonyl-[acyl-carrier protein] => 3-Oxotetradecanoyl-[acyl-carrier protein] + Acyl carrier protein + CO2  (cytosol)
   Genes: fabB [SFxv_2644] or fabF [SFxv_1251]
   MetaNetX MNXR94957

21. 3-oxoacyl-[acyl-carrier-protein] reductase (n-C14:0) (3OAR140), EC 2.3.1.86, 2.3.1.-, 2.3.1.85, 1.1.1.100
   3-Oxotetradecanoyl-[acyl-carrier protein] + H+ + NADPH <=> (R)-3-Hydroxytetradecanoyl-[acyl-carrier protein] + NADP+  (cytosol)
   Genes: fabG [SFxv_1249]
   KEGG R04566; MetaNetX MNXR94944

22. 3-hydroxyacyl-[acyl-carrier-protein] dehydratase (n-C14:0) (3HAD140), EC 2.3.1.85, 2.3.1.86, 4.2.1.61, 4.2.1.59, 2.3.1.-
   (R)-3-Hydroxytetradecanoyl-[acyl-carrier protein] => H2O + Trans-Tetradec-2-enoyl-[acyl-carrier protein]  (cytosol)
   Genes: fabA [SFxv_1034] or fabZ [SFxv_0180]
   KEGG R04568; MetaNetX MNXR94879

23. Enoyl-[acyl-carrier-protein] reductase (NADH) (n-C14:0) (EAR140x), EC 2.3.1.-
   H+ + NADH + Trans-Tetradec-2-enoyl-[acyl-carrier protein] => Myristoyl-ACP (n-C14:0ACP) + NAD+  (cytosol)
   Genes: fabI [SFxv_1465]
   MetaNetX MNXR97851

24. 3-oxoacyl-[acyl-carrier-protein] synthase (n-C16:0) (3OAS160), EC 2.3.1.86
   H+ + Malonyl-[acyl-carrier protein] + Myristoyl-ACP (n-C14:0ACP) => 3-Oxohexadecanoyl-[acyl-carrier protein] + Acyl carrier protein + CO2  (cytosol)
   Genes: fabB [SFxv_2644] or fabF [SFxv_1251]
   MetaNetX MNXR94959

25. 3-oxoacyl-[acyl-carrier-protein] reductase (n-C16:0) (3OAR160), EC 2.3.1.86, 2.3.1.-, 2.3.1.85, 1.1.1.100
   3-Oxohexadecanoyl-[acyl-carrier protein] + H+ + NADPH <=> R-3-hydroxypalmitoyl-[acyl-carrier protein] + NADP+  (cytosol)
   Genes: fabG [SFxv_1249]
   KEGG R04543; MetaNetX MNXR94946

26. 3-hydroxyacyl-[acyl-carrier-protein] dehydratase (n-C16:0) (3HAD160), EC 2.3.1.85, 2.3.1.86, 4.2.1.61, 4.2.1.59, 2.3.1.-
   R-3-hydroxypalmitoyl-[acyl-carrier protein] => H2O + Trans-Hexadec-2-enoyl-[acyl-carrier protein]  (cytosol)
   Genes: fabA [SFxv_1034] or fabZ [SFxv_0180]
   KEGG R04544; MetaNetX MNXR94881

27. Enoyl-[acyl-carrier-protein] reductase (NADH) (n-C16:0) (EAR160x), EC 1.3.1.9
   H+ + NADH + Trans-Hexadec-2-enoyl-[acyl-carrier protein] => NAD+ + Palmitoyl-ACP (n-C16:0ACP)  (cytosol)
   Genes: fabI [SFxv_1465]
   MetaNetX MNXR97855

28. 3-oxoacyl-[acyl-carrier-protein] synthase (n-C18:0) (3OAS180), EC 2.3.1.41
   H+ + Malonyl-[acyl-carrier protein] + Palmitoyl-ACP (n-C16:0ACP) => 3-Oxooctadecanoyl-[acyl-carrier protein] + Acyl carrier protein + CO2  (cytosol)
   Genes: fabF [SFxv_1251] or fabB [SFxv_2644]
   MetaNetX MNXR94961

29. 3-oxoacyl-[acyl-carrier-protein] reductase (n-C18:0) (3OAR180), EC 1.1.1.100
   3-Oxooctadecanoyl-[acyl-carrier protein] + H+ + NADPH <=> (R)-3-Hydroxyoctadecanoyl-[acyl-carrier protein] + NADP+  (cytosol)
   Genes: fabG [SFxv_1249]
   MetaNetX MNXR94948

30. 3-hydroxyacyl-[acyl-carrier-protein] dehydratase (n-C18:0) (3HAD180), EC 4.2.1.61, 4.2.1.-, 2.3.1.-
   (R)-3-Hydroxyoctadecanoyl-[acyl-carrier protein] => H2O + Trans-octadec-2-enoyl-[acyl-carrier protein]  (cytosol)
   Genes: fabA [SFxv_1034] or fabZ [SFxv_0180]
   KEGG R07764; MetaNetX MNXR94883

31. Enoyl-[acyl-carrier-protein] reductase (NADH) (n-C18:0) (EAR180x), EC 1.3.1.9
   H+ + NADH + Trans-octadec-2-enoyl-[acyl-carrier protein] => NAD+ + Octadecanoyl-ACP (n-C18:0ACP)  (cytosol)
   Genes: fabI [SFxv_1465]
   MetaNetX MNXR97859

32. Enoyl-[acyl-carrier-protein] reductase (NADPH) (n-C18:0) (EAR180y), EC 1.3.1.10
   H+ + NADPH + Trans-octadec-2-enoyl-[acyl-carrier protein] => NADP+ + Octadecanoyl-ACP (n-C18:0ACP)  (cytosol)
   Genes: fabI [SFxv_1465]
   MetaNetX MNXR97860

33. Acyl-[acyl-carrier-protein] synthetase (n-C14:0) (AACPS1), EC 6.2.1.20
   Acyl carrier protein + ATP + Tetradecanoate (n-C14:0) => AMP + Myristoyl-ACP (n-C14:0ACP) + Diphosphate  (cytosol)
   Genes: aas [SFxv_3121] and acpP [SFxv_1250]
   MetaNetX MNXR95138

34. Fatty-acyl-ACP hydrolase (FA140ACPHi), EC 3.1.2.14
   H2O + Myristoyl-ACP (n-C14:0ACP) => Acyl carrier protein + H+ + Tetradecanoate (n-C14:0)  (cytosol)
   Genes: acpH [SFxv_0381]
   MetaNetX MNXR99089

35. Acyl-[acyl-carrier-protein] synthetase  (n-C14:1) (AACPS2), EC 6.2.1.20
   Acyl carrier protein + ATP + Tetradecenoate (n-C14:1) => AMP + Diphosphate + Cis-tetradec-7-enoyl-[acyl-carrier protein] (n-C14:1)  (cytosol)
   Genes: aas [SFxv_3121] and acpP [SFxv_1250]
   MetaNetX MNXR95141

36. 3-oxoacyl-[acyl-carrier-protein] synthase (n-C16:1) (3OAS161), EC 2.3.1.41
   H+ + Malonyl-[acyl-carrier protein] + Cis-tetradec-7-enoyl-[acyl-carrier protein] (n-C14:1) => 3-oxo-cis-palm-9-eoyl-[acyl-carrier protein] + Acyl carrier protein + CO2  (cytosol)
   Genes: fabB [SFxv_2644]
   MetaNetX MNXR94960

37. 3-oxoacyl-[acyl-carrier-protein] reductase (n-C16:1) (3OAR161), EC 1.1.1.100
   3-oxo-cis-palm-9-eoyl-[acyl-carrier protein] + H+ + NADPH => (R)-3-hydroxy-cis-palm-9-eoyl-[acyl-carrier protein] + NADP+  (cytosol)
   Genes: fabG [SFxv_1249]
   MetaNetX MNXR94947

38. 3-hydroxyacyl-[acyl-carrier-protein] dehydratase (n-C16:1) (3HAD161), EC 4.2.1.61
   (R)-3-hydroxy-cis-palm-9-eoyl-[acyl-carrier protein] => H2O + Trans-3-cis-9-palmitoleoyl-[acyl-carrier protein]  (cytosol)
   Genes: fabZ [SFxv_0180] or fabA [SFxv_1034]
   MetaNetX MNXR94882

39. Enoyl-[acyl-carrier-protein] reductase (NADH) (n-C16:1) (EAR161x), EC 1.3.1.9
   H+ + NADH + Trans-3-cis-9-palmitoleoyl-[acyl-carrier protein] => Cis-hexadec-9-enoyl-[acyl-carrier protein] (n-C16:1) + NAD+  (cytosol)
   Genes: fabI [SFxv_1465]
   MetaNetX MNXR97857

40. 3-oxoacyl-[acyl-carrier-protein] synthase (n-C18:1) (3OAS181), EC 2.3.1.179
   H+ + Cis-hexadec-9-enoyl-[acyl-carrier protein] (n-C16:1) + Malonyl-[acyl-carrier protein] => 3-oxo-cis-vacc-11-enoyl-[acyl-carrier protein] + Acyl carrier protein + CO2  (cytosol)
   Genes: fabF [SFxv_1251]
   MetaNetX MNXR94962

41. 3-oxoacyl-[acyl-carrier-protein] reductase (n-C18:1) (3OAR181), EC 1.1.1.100
   3-oxo-cis-vacc-11-enoyl-[acyl-carrier protein] + H+ + NADPH => (R)-3-hydroxy-cis-vacc-11-enoyl-[acyl-carrier protein] + NADP+  (cytosol)
   Genes: fabG [SFxv_1249]
   MetaNetX MNXR94949

42. 3-hydroxyacyl-[acyl-carrier-protein] dehydratase (n-C18:1) (3HAD181), EC 4.2.1.61
   (R)-3-hydroxy-cis-vacc-11-enoyl-[acyl-carrier protein] => H2O + Trans-3-cis-11-vacceoyl-[acyl-carrier protein]  (cytosol)
   Genes: fabA [SFxv_1034] or fabZ [SFxv_0180]
   MetaNetX MNXR94884

43. Enoyl-[acyl-carrier-protein] reductase (NADH) (n-C18:1) (EAR181x), EC 1.3.1.9
   H+ + NADH + Trans-3-cis-11-vacceoyl-[acyl-carrier protein] => NAD+ + Cis-octadec-11-enoyl-[acyl-carrier protein] (n-C18:1)  (cytosol)
   Genes: fabI [SFxv_1465]
   MetaNetX MNXR97861

44. Enoyl-[acyl-carrier-protein] reductase (NADPH) (n-C18:1) (EAR181y), EC 1.3.1.10
   H+ + NADPH + Trans-3-cis-11-vacceoyl-[acyl-carrier protein] => NADP+ + Cis-octadec-11-enoyl-[acyl-carrier protein] (n-C18:1)  (cytosol)
   Genes: fabI [SFxv_1465]
   MetaNetX MNXR97862

45. Acyl-[acyl-carrier-protein] synthetase  (n-C16:0) (AACPS3), EC 6.2.1.20
   Acyl carrier protein + ATP + Hexadecanoate (n-C16:0) => AMP + Palmitoyl-ACP (n-C16:0ACP) + Diphosphate  (cytosol)
   Genes: aas [SFxv_3121] and acpP [SFxv_1250]
   MetaNetX MNXR95142

46. Fatty-acyl-ACP hydrolase (FA160ACPHi), EC 3.1.2.14
   H2O + Palmitoyl-ACP (n-C16:0ACP) => Acyl carrier protein + H+ + Hexadecanoate (n-C16:0)  (cytosol)
   Genes: acpH [SFxv_0381]
   MetaNetX MNXR99097

47. Acyl-[acyl-carrier-protein] synthetase  (n-C16:1) (AACPS4)
   Acyl carrier protein + ATP + Hexadecenoate (n-C16:1) => AMP + Cis-hexadec-9-enoyl-[acyl-carrier protein] (n-C16:1) + Diphosphate  (cytosol)
   Genes: aas [SFxv_3121] and acpP [SFxv_1250]
   MetaNetX MNXR95143

48. Fatty-acyl-ACP hydrolase (FA161ACPHi), EC 3.1.2.14
   H2O + Cis-hexadec-9-enoyl-[acyl-carrier protein] (n-C16:1) => Acyl carrier protein + H+ + Hexadecenoate (n-C16:1)  (cytosol)
   Genes: acpH [SFxv_0381]
   MetaNetX MNXR99103

49. Acyl-[acyl-carrier-protein] synthetase  (n-C18:1) (AACPS5)
   Acyl carrier protein + ATP + Octadecenoate (n-C18:1) => AMP + Cis-octadec-11-enoyl-[acyl-carrier protein] (n-C18:1) + Diphosphate  (cytosol)
   Genes: aas [SFxv_3121] and acpP [SFxv_1250]
   MetaNetX MNXR95144

50. Acyl-[acyl-carrier-protein] synthetase  (n-C18:0) (AACPS6), EC 6.2.1.20
   Acyl carrier protein + ATP + Octadecanoate (n-C18:0) => AMP + Octadecanoyl-ACP (n-C18:0ACP) + Diphosphate  (cytosol)
   Genes: aas [SFxv_3121] and acpP [SFxv_1250]
   MetaNetX MNXR95145

51. Acyl-[acyl-carrier-protein] synthetase  (n-C12:0) (AACPS7), EC 6.2.1.
   Acyl carrier protein + ATP + Dodecanoate (n-C12:0) => AMP + Dodecanoyl-ACP (n-C12:0ACP) + Diphosphate  (cytosol)
   Genes: aas [SFxv_3121] and acpP [SFxv_1250]
   MetaNetX MNXR95146

52. Fatty-acyl-ACP hydrolase (FA120ACPHi), EC 3.1.2.21
   Dodecanoyl-ACP (n-C12:0ACP) + H2O => Acyl carrier protein + Dodecanoate (n-C12:0) + H+  (cytosol)
   Genes: acpH [SFxv_0381]
   MetaNetX MNXR99087

53. Acyl-[acyl-carrier-protein] synthetase  (n-C10:0) (AACPS8), EC 6.2.1.20
   Acyl carrier protein + ATP + Decanoate (n-C10:0) => AMP + Decanoyl-ACP (n-C10:0ACP) + Diphosphate  (cytosol)
   Genes: aas [SFxv_3121] and acpP [SFxv_1250]
   MetaNetX MNXR95147

54. Fatty-acyl-ACP hydrolase (FA100ACPHi), EC 3.1.2.21
   Decanoyl-ACP (n-C10:0ACP) + H2O => Acyl carrier protein + Decanoate (n-C10:0) + H+  (cytosol)
   Genes: acpH [SFxv_0381]
   MetaNetX MNXR99086

55. Acyl-[acyl-carrier-protein] synthetase  (n-C8:0) (AACPS9), EC 6.2.1.
   Acyl carrier protein + ATP + Octanoate (n-C8:0) => AMP + Octanoyl-ACP (n-C8:0ACP) + Diphosphate  (cytosol)
   Genes: aas [SFxv_3121] and acpP [SFxv_1250]
   MetaNetX MNXR95148

56. Fatty-acyl-ACP hydrolase (FA80ACPHi), EC 3.1.2.21
   H2O + Octanoyl-ACP (n-C8:0ACP) => Acyl carrier protein + H+ + Octanoate (n-C8:0)  (cytosol)
   Genes: acpH [SFxv_0381]
   MetaNetX MNXR99125

57. Enoyl-[acyl-carrier-protein] reductase (NADPH) (n-C16:1) (EAR161y), EC 1.3.1.10
   H+ + NADPH + Trans-3-cis-9-palmitoleoyl-[acyl-carrier protein] => Cis-hexadec-9-enoyl-[acyl-carrier protein] (n-C16:1) + NADP+  (cytosol)
   Genes: fabI [SFxv_1465]
   MetaNetX MNXR97858

58. Fatty-acyl-ACP hydrolase (FA141ACPHi), EC 3.1.2.14
   H2O + Cis-tetradec-7-enoyl-[acyl-carrier protein] (n-C14:1) => Acyl carrier protein + H+ + Tetradecenoate (n-C14:1)  (cytosol)
   Genes: acpH [SFxv_0381]
   MetaNetX MNXR99093

59. Enoyl-[acyl-carrier-protein] reductase (NADPH) (n-C16:0) (EAR160y), EC 1.3.1.10
   H+ + NADPH + Trans-Hexadec-2-enoyl-[acyl-carrier protein] => NADP+ + Palmitoyl-ACP (n-C16:0ACP)  (cytosol)
   Genes: fabI [SFxv_1465]
   MetaNetX MNXR97856

60. Enoyl-[acyl-carrier-protein] reductase (NADPH) (n-C14:0) (EAR140y), EC 2.3.1.86
   H+ + NADPH + Trans-Tetradec-2-enoyl-[acyl-carrier protein] => Myristoyl-ACP (n-C14:0ACP) + NADP+  (cytosol)
   Genes: fabI [SFxv_1465]
   MetaNetX MNXR97852

61. Enoyl-[acyl-carrier-protein] reductase (NADPH) (n-C12:0) (EAR120y), EC 2.3.1.86
   H+ + NADPH + Trans-Dodec-2-enoyl-[acyl-carrier protein] => Dodecanoyl-ACP (n-C12:0ACP) + NADP+  (cytosol)
   Genes: fabI [SFxv_1465]
   MetaNetX MNXR97848

62. Enoyl-[acyl-carrier-protein] reductase (NADPH) (n-C10:0) (EAR100y), EC 2.3.1.86
   H+ + NADPH + Trans-Dec-2-enoyl-[acyl-carrier protein] => Decanoyl-ACP (n-C10:0ACP) + NADP+  (cytosol)
   Genes: fabI [SFxv_1465]
   MetaNetX MNXR97846

63. Trans-2-decenoyl-ACP isomerase (T2DECAI)
   Trans-Dec-2-enoyl-[acyl-carrier protein] <=> Cis-dec-3-enoyl-[acyl-carrier protein] (n-C10:1)  (cytosol)
   Genes: fabA [SFxv_1034]
   MetaNetX MNXR104659

64. 3-oxoacyl-[acyl-carrier-protein] synthase (n-C12:1) (3OAS121), EC 2.3.1.41
   Cis-dec-3-enoyl-[acyl-carrier protein] (n-C10:1) + H+ + Malonyl-[acyl-carrier protein] => 3-oxo-cis-dodec-5-enoyl-[acyl-carrier protein] + Acyl carrier protein + CO2  (cytosol)
   Genes: fabB [SFxv_2644]
   MetaNetX MNXR94956

65. 3-oxoacyl-[acyl-carrier-protein] reductase (n-C12:1) (3OAR121), EC 1.1.1.100
   3-oxo-cis-dodec-5-enoyl-[acyl-carrier protein] + H+ + NADPH => (R)-3-hydroxy-cis-dodec-5-enoyl-[acyl-carrier protein] + NADP+  (cytosol)
   Genes: fabG [SFxv_1249]
   MetaNetX MNXR94943

66. 3-hydroxyacyl-[acyl-carrier-protein] dehydratase (n-C12:1) (3HAD121), EC 4.2.1.61
   (R)-3-hydroxy-cis-dodec-5-enoyl-[acyl-carrier protein] => H2O + Trans-3-cis-5-dodecenoyl-[acyl-carrier protein]  (cytosol)
   Genes: fabZ [SFxv_0180] or fabA [SFxv_1034]
   MetaNetX MNXR94878

67. Enoyl-[acyl-carrier-protein] reductase (NADH) (n-C12:1) (EAR121x), EC 1.3.1.9
   H+ + NADH + Trans-3-cis-5-dodecenoyl-[acyl-carrier protein] => Cis-dodec-5-enoyl-[acyl-carrier protein] (n-C12:1) + NAD+  (cytosol)
   Genes: fabI [SFxv_1465]
   MetaNetX MNXR97849

68. 3-oxoacyl-[acyl-carrier-protein] synthase (n-C14:1) (3OAS141), EC 2.3.1.41
   Cis-dodec-5-enoyl-[acyl-carrier protein] (n-C12:1) + H+ + Malonyl-[acyl-carrier protein] => 3-oxo-cis-myristol-7-eoyl-[acyl-carrier protein] + Acyl carrier protein + CO2  (cytosol)
   Genes: fabB [SFxv_2644]
   MetaNetX MNXR94958

69. 3-oxoacyl-[acyl-carrier-protein] reductase (n-C14:1) (3OAR141), EC 1.1.1.100
   3-oxo-cis-myristol-7-eoyl-[acyl-carrier protein] + H+ + NADPH => (R)-3-hydroxy-cis-myristol-7-eoyl-[acyl-carrier protein] + NADP+  (cytosol)
   Genes: fabG [SFxv_1249]
   MetaNetX MNXR94945

70. 3-hydroxyacyl-[acyl-carrier-protein] dehydratase (n-C14:1) (3HAD141), EC 4.2.1.61
   (R)-3-hydroxy-cis-myristol-7-eoyl-[acyl-carrier protein] => H2O + Trans-3-cis-7-myristoleoyl-[acyl-carrier protein]  (cytosol)
   Genes: fabA [SFxv_1034] or fabZ [SFxv_0180]
   MetaNetX MNXR94880

71. Enoyl-[acyl-carrier-protein] reductase (NADH) (n-C14:1) (EAR141x), EC 1.3.1.9
   H+ + NADH + Trans-3-cis-7-myristoleoyl-[acyl-carrier protein] => NAD+ + Cis-tetradec-7-enoyl-[acyl-carrier protein] (n-C14:1)  (cytosol)
   Genes: fabI [SFxv_1465]
   MetaNetX MNXR97853

72. Enoyl-[acyl-carrier-protein] reductase (NADPH) (n-C14:1) (EAR141y), EC 1.3.1.10
   H+ + NADPH + Trans-3-cis-7-myristoleoyl-[acyl-carrier protein] => NADP+ + Cis-tetradec-7-enoyl-[acyl-carrier protein] (n-C14:1)  (cytosol)
   Genes: fabI [SFxv_1465]
   MetaNetX MNXR97854

73. Enoyl-[acyl-carrier-protein] reductase (NADPH) (n-C12:1) (EAR121y), EC 1.3.1.10
   H+ + NADPH + Trans-3-cis-5-dodecenoyl-[acyl-carrier protein] => Cis-dodec-5-enoyl-[acyl-carrier protein] (n-C12:1) + NADP+  (cytosol)
   Genes: fabI [SFxv_1465]
   MetaNetX MNXR97850

74. Enoyl-[acyl-carrier-protein] reductase (NADPH) (n-C8:0) (EAR80y), EC 2.3.1.86
   H+ + NADPH + Trans-Oct-2-enoyl-[acyl-carrier protein] => NADP+ + Octanoyl-ACP (n-C8:0ACP)  (cytosol)
   Genes: fabI [SFxv_1465]
   MetaNetX MNXR97868

75. Enoyl-[acyl-carrier-protein] reductase (NADPH) (n-C6:0) (EAR60y), EC 2.3.1.86
   H+ + NADPH + Trans-Hex-2-enoyl-[acyl-carrier protein] => Hexanoyl-ACP (n-C6:0ACP) + NADP+  (cytosol)
   Genes: fabI [SFxv_1465]
   MetaNetX MNXR97866

76. Enoyl-[acyl-carrier-protein] reductase (NADPH) (n-C4:0) (EAR40y), EC 2.3.1.86
   But-2-enoyl-[acyl-carrier protein] + H+ + NADPH => Butyryl-ACP (n-C4:0ACP) + NADP+  (cytosol)
   Genes: fabI [SFxv_1465]
   MetaNetX MNXR97864

77. D-alanine-D-alanine ligase (reversible) (ALAALAr), EC 6.3.2.4
   2 D-Alanine + ATP <=> ADP + D-Alanyl-D-alanine + H+ + Phosphate  (cytosol)
   Genes: ddlA [SFxv_0245] or ddlB [SFxv_0093]
   Rhea 11226, 11224; KEGG R01150; MetaNetX MNXR95678

78. UDP-N-acetylmuramoyl-L-alanyl-D-glutamyl-meso-2,6-diaminopimeloyl-D-alanyl-D-alanine synthetase (UGMDDS), EC 6.3.2.10
   D-Alanyl-D-alanine + ATP + UDP-N-acetylmuramoyl-L-alanyl-D-gamma-glutamyl-meso-2,6-diaminopimelate => ADP + H+ + Phosphate + UDP-N-acetylmuramoyl-L-alanyl-D-glutamyl-meso-2,6-diaminopimeloyl-D-alanyl-D-alanine  (cytosol)
   Genes: murF [SFxv_0087]
   MetaNetX MNXR105094

79. Phospho-N-acetylmuramoyl-pentapeptide-transferase (meso-2,6-diaminopimelate) (PAPPT3), EC 2.7.8.13
   Undecaprenyl phosphate + UDP-N-acetylmuramoyl-L-alanyl-D-glutamyl-meso-2,6-diaminopimeloyl-D-alanyl-D-alanine => Undecaprenyl-diphospho-N-acetylmuramoyl-L-alanyl-D-glutamyl-meso-2,6-diaminopimeloyl-D-alanyl-D-alanine + UMP  (cytosol)
   Genes: mraY [SFxv_0088]
   MetaNetX MNXR102373

80. UDP-N-acetylglucosamine-N-acetylmuramyl-(pentapeptide)pyrophosphoryl-undecaprenol N-acetylglucosamine transferase (UAGPT3), EC 2.4.1.227
   UDP-N-acetyl-D-glucosamine + Undecaprenyl-diphospho-N-acetylmuramoyl-L-alanyl-D-glutamyl-meso-2,6-diaminopimeloyl-D-alanyl-D-alanine => H+ + Undecaprenyl-diphospho-N-acetylmuramoyl-(N-acetylglucosamine)-L-ala-D-glu-meso-2,6-diaminopimeloyl-D-ala-D-ala + UDP  (cytosol)
   Genes: murG [SFxv_0091]
   Rhea 31228, 31227; KEGG R05032, R06174; MetaNetX MNXR139325

81. Fatty-acid-CoA ligase (decanoate transport via vectoral Co-A coupling) (FACOAL100t2pp)
   ATP [cytosol] + CoA [cytosol] + Decanoate (n-C10:0) [periplasm] + H+ [periplasm] => AMP [cytosol] + Decanoyl-CoA (n-C10:0CoA) [cytosol] + H+ [cytosol] + Diphosphate [cytosol]
   Genes: fadD [SFxv_1611] or fadK [SFxv_1713]
   MetaNetX MNXR99142

82. Fatty-acid-CoA thioesterase (decanoate) (FACOAE100), EC 3.1.2.2
   Decanoyl-CoA (n-C10:0CoA) + H2O => CoA + Decanoate (n-C10:0) + H+  (cytosol)
   Genes: tesB [SFxv_0441]
   MetaNetX MNXR99127

83. Fatty-acid-CoA ligase (dodecanoate transport via vectoral Co-A coupling) (FACOAL120t2pp)
   ATP [cytosol] + CoA [cytosol] + Dodecanoate (n-C12:0) [periplasm] + H+ [periplasm] => AMP [cytosol] + Dodecanoyl-CoA (n-C12:0CoA) [cytosol] + H+ [cytosol] + Diphosphate [cytosol]
   Genes: fadK [SFxv_1713] or fadD [SFxv_1611]
   MetaNetX MNXR99144

84. Fatty-acid-CoA thioesterase (dodecanoate) (FACOAE120), EC 3.1.2.2
   Dodecanoyl-CoA (n-C12:0CoA) + H2O => CoA + Dodecanoate (n-C12:0) + H+  (cytosol)
   Genes: tesB [SFxv_0441]
   MetaNetX MNXR99128

85. Fatty-acid-CoA ligase (tetradecanoate transport via vectoral Co-A coupling) (FACOAL140t2pp)
   ATP [cytosol] + CoA [cytosol] + H+ [periplasm] + Tetradecanoate (n-C14:0) [periplasm] => AMP [cytosol] + H+ [cytosol] + Diphosphate [cytosol] + Tetradecanoyl-CoA (n-C14:0CoA) [cytosol]
   Genes: fadK [SFxv_1713] or fadD [SFxv_1611]
   MetaNetX MNXR99147

86. Fatty-acid-CoA thioesterase (tetradecanoate) (FACOAE140), EC 3.1.2.2
   H2O + Tetradecanoyl-CoA (n-C14:0CoA) => CoA + H+ + Tetradecanoate (n-C14:0)  (cytosol)
   Genes: tesB [SFxv_0441]
   MetaNetX MNXR99129

87. Fatty-acid-CoA ligase (tetradecenoate transport via vectoral Co-A coupling) (FACOAL141t2pp)
   ATP [cytosol] + CoA [cytosol] + H+ [periplasm] + Tetradecenoate (n-C14:1) [periplasm] => AMP [cytosol] + H+ [cytosol] + Diphosphate [cytosol] + Tetradecenoyl-CoA (n-C14:1CoA) [cytosol]
   Genes: fadK [SFxv_1713] or fadD [SFxv_1611]
   MetaNetX MNXR99149

88. Fatty-acid-CoA thioesterase (tetradecenoate) (FACOAE141)
   H2O + Tetradecenoyl-CoA (n-C14:1CoA) => CoA + H+ + Tetradecenoate (n-C14:1)  (cytosol)
   Genes: tesB [SFxv_0441]
   MetaNetX MNXR99130

89. Fatty-acid-CoA ligase (hexadecanoate transport via vectoral Co-A coupling) (FACOAL160t2pp)
   ATP [cytosol] + CoA [cytosol] + H+ [periplasm] + Hexadecanoate (n-C16:0) [periplasm] => AMP [cytosol] + H+ [cytosol] + Palmitoyl-CoA (n-C16:0CoA) [cytosol] + Diphosphate [cytosol]
   Genes: fadK [SFxv_1713] or fadD [SFxv_1611]
   Rhea 51716, 51719; MetaNetX MNXR99155

90. Fatty-acid-CoA thioesterase (hexadecanoate) (FACOAE160), EC 3.1.2.22, 3.1.2.2
   H2O + Palmitoyl-CoA (n-C16:0CoA) => CoA + H+ + Hexadecanoate (n-C16:0)  (cytosol)
   Genes: tesB [SFxv_0441]
   Rhea 16648, 16645; KEGG R01274; MetaNetX MNXR99131

91. Fatty-acid-CoA ligase (hexadecenoate transport via vectoral Co-A coupling) (FACOAL161t2pp)
   ATP [cytosol] + CoA [cytosol] + H+ [periplasm] + Hexadecenoate (n-C16:1) [periplasm] => AMP [cytosol] + H+ [cytosol] + Hexadecenoyl-CoA (n-C16:1CoA) [cytosol] + Diphosphate [cytosol]
   Genes: fadD [SFxv_1611] or fadK [SFxv_1713]
   MetaNetX MNXR99158

92. Fatty-acid-CoA thioesterase (hexadecenoate) (FACOAE161)
   H2O + Hexadecenoyl-CoA (n-C16:1CoA) => CoA + H+ + Hexadecenoate (n-C16:1)  (cytosol)
   Genes: tesB [SFxv_0441]
   MetaNetX MNXR99132

93. Fatty-acid-CoA ligase (octadecanoate transport via vectoral Co-A coupling) (FACOAL180t2pp)
   ATP [cytosol] + CoA [cytosol] + H+ [periplasm] + Octadecanoate (n-C18:0) [periplasm] => AMP [cytosol] + H+ [cytosol] + Diphosphate [cytosol] + Stearoyl-CoA (n-C18:0CoA) [cytosol]
   Genes: fadK [SFxv_1713] or fadD [SFxv_1611]
   Rhea 51723, 51720; MetaNetX MNXR99167

94. Fatty-acid-CoA thioesterase (octadecanoate) (FACOAE180), EC 3.1.2.2
   H2O + Stearoyl-CoA (n-C18:0CoA) => CoA + H+ + Octadecanoate (n-C18:0)  (cytosol)
   Genes: tesB [SFxv_0441]
   Rhea 30142, 30140; KEGG R08174; MetaNetX MNXR99133

95. Fatty-acid-CoA ligase (octadecenoate transport via vectoral Co-A coupling) (FACOAL181t2pp)
   ATP [cytosol] + CoA [cytosol] + H+ [periplasm] + Octadecenoate (n-C18:1) [periplasm] => AMP [cytosol] + H+ [cytosol] + Octadecenoyl-CoA (n-C18:1CoA) [cytosol] + Diphosphate [cytosol]
   Genes: fadD [SFxv_1611] or fadK [SFxv_1713]
   MetaNetX MNXR99173

96. Fatty-acid-CoA thioesterase (octadecenoate) (FACOAE181)
   H2O + Octadecenoyl-CoA (n-C18:1CoA) => CoA + H+ + Octadecenoate (n-C18:1)  (cytosol)
   Genes: tesB [SFxv_0441]
   MetaNetX MNXR99134

97. Fatty-acid-CoA ligase (hexanoate transport via vectoral Co-A coupling) (FACOAL60t2pp)
   ATP [cytosol] + CoA [cytosol] + H+ [periplasm] + Hexanoate (n-C6:0) [periplasm] => AMP [cytosol] + H+ [cytosol] + Hexanoyl-CoA (n-C6:0CoA) [cytosol] + Diphosphate [cytosol]
   Genes: fadD [SFxv_1611] or fadK [SFxv_1713]
   MetaNetX MNXR99204

98. Fatty-acid-CoA thioesterase (hexanoate) (FACOAE60)
   H2O + Hexanoyl-CoA (n-C6:0CoA) => CoA + H+ + Hexanoate (n-C6:0)  (cytosol)
   Genes: tesB [SFxv_0441]
   MetaNetX MNXR99139

99. Fatty-acid-CoA ligase (octanoate transport via vectoral Co-A coupling) (FACOAL80t2pp)
   ATP [cytosol] + CoA [cytosol] + H+ [periplasm] + Octanoate (n-C8:0) [periplasm] => AMP [cytosol] + H+ [cytosol] + Octanoyl-CoA (n-C8:0CoA) [cytosol] + Diphosphate [cytosol]
   Genes: fadD [SFxv_1611] or fadK [SFxv_1713]
   Rhea 51824, 51825; MetaNetX MNXR99206

100. Fatty-acid-CoA thioesterase (octanoate) (FACOAE80)
   H2O + Octanoyl-CoA (n-C8:0CoA) => CoA + H+ + Octanoate (n-C8:0)  (cytosol)
   Genes: tesB [SFxv_0441]
   Rhea 30143, 30144; MetaNetX MNXR99140

101. Glucosamine-1-phosphate N-acetyltransferase (G1PACT), EC 2.3.1.4, 2.3.1.157
   Acetyl-CoA + D-Glucosamine 1-phosphate => N-Acetyl-D-glucosamine 1-phosphate + CoA + H+  (cytosol)
   Genes: glmU [SFxv_4152]
   MetaNetX MNXR99841

102. UDP-N-acetylglucosamine diphosphorylase (UAGDP), EC 2.7.7.23
   N-Acetyl-D-glucosamine 1-phosphate + H+ + UTP => Diphosphate + UDP-N-acetyl-D-glucosamine  (cytosol)
   Genes: glmU [SFxv_4152]
   MetaNetX MNXR105033

103. UDP-N-acetylglucosamine:undecaprenylphosphate N-acetylglucosamine -1-phosphate transferase (ACGAMT)
   UDP-N-acetyl-D-glucosamine + Undecaprenyl phosphate => UMP + Undecaprenyl diphospho N-acetyl-glucosamine  (cytosol)
   Genes: rfe [SFxv_4204]
   MetaNetX MNXR95251

104. UDP-N-acetyl-D-mannosaminuronic acid transferase (ACMAMUT), EC 2.4.1.180
   UDP-N-acetyl-D-mannosaminouronate + Undecaprenyl diphospho N-acetyl-glucosamine => H+ + UDP + Undecaprenyl-diphospho-N-acetylglucosamine-N-acetylmannosaminuronate  (cytosol)
   Genes: rffM [SFxv_4215]
   Rhea 28367, 28369; KEGG R04477; MetaNetX MNXR95274

105. DTDP-N-4-acetamido-4,6-dideoxy-D-galactose transferase (AADDGT), EC 2.4.1.325
   DTDP-4-acetamido-4,6-dideoxy-D-galactose + Undecaprenyl-diphospho-N-acetylglucosamine-N-acetylmannosaminuronate => DTDP + H+ + Undecaprenyl-diphospho N-acetylglucosamine-N-acetylmannosaminuronate-N-acetamido-4,6-dideoxy-D-galactose  (cytosol)
   Genes: rffT [SFxv_4213]
   MetaNetX MNXR95151

106. UDP-N-acetylglucosamine 2-epimerase (UAG2E), EC 5.1.3.14
   UDP-N-acetyl-D-glucosamine <=> UDP-N-acetyl-D-mannosamine  (cytosol)
   Genes: rffE [SFxv_4206]
   Rhea 17214, 17215; KEGG R00420; MetaNetX MNXR141025

107. UDP-N-acetyl-D-mannosamine oxidoreductase (UACMAMO), EC 1.1.1.336
   H2O + 2 NAD+ + UDP-N-acetyl-D-mannosamine => 3 H+ + 2 NADH + UDP-N-acetyl-D-mannosaminouronate  (cytosol)
   Genes: rffD [SFxv_4207]
   Rhea 25782, 25780; KEGG R03317; MetaNetX MNXR141283

108. UDP-N-acetylglucosamine 1-carboxyvinyltransferase (UAGCVT), EC 2.5.1.7
   Phosphoenolpyruvate + UDP-N-acetyl-D-glucosamine => Phosphate + UDP-N-acetyl-3-O-(1-carboxyvinyl)-D-glucosamine  (cytosol)
   Genes: murA [SFxv_3542]
   Rhea 18681, 18682; KEGG R00660; MetaNetX MNXR105032

109. UDP-N-acetylenolpyruvoylglucosamine reductase (UAPGR), EC 1.3.1.98
   H+ + NADPH + UDP-N-acetyl-3-O-(1-carboxyvinyl)-D-glucosamine => NADP+ + UDP-N-acetylmuramate  (cytosol)
   Genes: murB [SFxv_4415]
   Rhea 12251, 12250; KEGG R03192; MetaNetX MNXR141027

110. UDP-N-acetylmuramoyl-L-alanine synthetase (UAMAS), EC 6.3.2.8
   L-Alanine + ATP + UDP-N-acetylmuramate => ADP + H+ + Phosphate + UDP-N-acetylmuramoyl-L-alanine  (cytosol)
   Genes: murC [SFxv_0092]
   Rhea 23372, 23374; KEGG R03193; MetaNetX MNXR141024

111. UDP-N-acetylmuramoyl-L-alanyl-D-glutamate synthetase (UAMAGS), EC 6.3.2.9
   ATP + D-Glutamate + UDP-N-acetylmuramoyl-L-alanine => ADP + H+ + Phosphate + UDP-N-acetylmuramoyl-L-alanyl-D-glutamate  (cytosol)
   Genes: murD [SFxv_0089]
   Rhea 16430, 16429; KEGG R02783; MetaNetX MNXR105038

112. UDP-N-acetylmuramoyl-L-alanyl-D-glutamyl-meso-2,6-diaminopimelate synthetase (UAAGDS), EC 6.3.2.13
   Meso-2,6-Diaminoheptanedioate + ATP + UDP-N-acetylmuramoyl-L-alanyl-D-glutamate => ADP + H+ + Phosphate + UDP-N-acetylmuramoyl-L-alanyl-D-gamma-glutamyl-meso-2,6-diaminopimelate  (cytosol)
   Genes: murE [SFxv_0086]
   MetaNetX MNXR105013

113. Glucose-1-phosphate thymidylyltransferase (G1PTT), EC 2.7.7.24
   DTTP + D-Glucose 1-phosphate + H+ => DTDPglucose + Diphosphate  (cytosol)
   Genes: rfbA [SFxv_2338] or rffH [SFxv_4209]
   Rhea 15226, 15227; KEGG R02328; MetaNetX MNXR99846

114. DTDPglucose 4,6-dehydratase (TDPGDH), EC 4.2.1.46
   DTDPglucose => DTDP-4-dehydro-6-deoxy-D-glucose + H2O  (cytosol)
   Genes: rffG [SFxv_4208] or rfbB [SFxv_2340]
   Rhea 17221, 17222; KEGG R06513; MetaNetX MNXR104761

115. DTDP-4-amino-4,6-dideoxy-D-glucose transaminase (TDPAGTA), EC 2.6.1.59
   DTDP-4-dehydro-6-deoxy-D-glucose + L-Glutamate => 2-Oxoglutarate + DTDP-4-amino-4,6-dideoxy-D-galactose  (cytosol)
   Genes: rffA [SFxv_4211]
   Rhea 28633, 28632; KEGG R04438; MetaNetX MNXR104758

116. DTDP-4-amino-4,6-dideoxy-D-glucose acetyltransferase (TDPADGAT), EC 2.3.1.210
   Acetyl-CoA + DTDP-4-amino-4,6-dideoxy-D-galactose => CoA + DTDP-4-acetamido-4,6-dideoxy-D-galactose + H+  (cytosol)
   Genes: rffC [SFxv_4210]
   Rhea 34445, 34443; KEGG R10142; MetaNetX MNXR104757

117. DTDP-4-dehydrorhamnose 3,5-epimerase (TDPDRE), EC 5.1.3.13
   DTDP-4-dehydro-6-deoxy-D-glucose => DTDP-4-dehydro-6-deoxy-L-mannose  (cytosol)
   Genes: rfbC [SFxv_2337]
   Rhea 16970, 16969; KEGG R06514; MetaNetX MNXR104759

118. DTDP-4-dehydrorhamnose reductase (TDPDRR), EC 1.1.1.133
   DTDP-4-dehydro-6-deoxy-L-mannose + H+ + NADPH => DTDP-L-rhamnose + NADP+  (cytosol)
   Genes: rfbD [SFxv_2339]
   Rhea 21796, 21797; KEGG R02777; MetaNetX MNXR104760

119. UTP-glucose-1-phosphate uridylyltransferase (irreversible) (GALUi), EC 2.7.7.9, 2.7.7.64
   D-Glucose 1-phosphate + H+ + UTP => Diphosphate + UDPglucose  (cytosol)
   Genes: galU [SFxv_1409]
   Rhea 19889, 19892; KEGG R00289; MetaNetX MNXR143121

120. Glutamine-fructose-6-phosphate transaminase (GF6PTA), EC 2.6.1.16
   D-Fructose 6-phosphate + L-Glutamine => D-Glucosamine 6-phosphate + L-Glutamate  (cytosol)
   Genes: glmS [SFxv_4151]
   MetaNetX MNXR100107

121. Phosphoglucosamine mutase (PGAMT), EC 5.4.2.10
   D-Glucosamine 1-phosphate <=> D-Glucosamine 6-phosphate  (cytosol)
   Genes: glmM [SFxv_3529]
   Rhea 23427, 23425; KEGG R02060; MetaNetX MNXR102526

122. Glutamate racemase (GLUR), EC 5.1.1.3
   D-Glutamate <=> L-Glutamate  (cytosol)
   Genes: murI [SFxv_4412]
   Rhea 12813, 12814; KEGG R00260; MetaNetX MNXR100288

123. Myo-inositol 1-phosphatase (MI1PP), EC 3.1.3.25
   H2O + 1D-myo-Inositol 1-phosphate => Myo-Inositol + Phosphate  (cytosol)
   Genes: suhB [SFxv_2836]
   Rhea 27670, 27671; KEGG R01185; MetaNetX MNXR101570

124. Undecaprenyl-diphosphatase (UDCPDP)
   H2O + Undecaprenyl diphosphate => H+ + Phosphate + Undecaprenyl phosphate  (cytosol)
   Genes: ybjG [SFxv_0863] or pgpB [SFxv_1453] or bacA [SFxv_3402]
   Rhea 17069, 17070; MetaNetX MNXR105042

125. Undecaprenyl phosphate 4-amino-4-deoxy L-arabinose synthase (UPLA4NT)
   Undecaprenyl phosphate + Uridine 5''-diphospho-{beta}-4-deoxy-4-amino-L-arabinose => Undecaprenyl phosphate-4-amino-4-deoxy-L-arabinose + UDP  (cytosol)
   Genes: arnC [SFxv_2575]
   MetaNetX MNXR105134

126. Undecaprenyl-diphosphatase (periplasm) (UDCPDPpp)
   H2O + Undecaprenyl diphosphate => H+ + Phosphate + Undecaprenyl phosphate  (periplasm)
   Genes: pgpB [SFxv_1453] or bacA [SFxv_3402] or ybjG [SFxv_0863]
   Rhea 17069, 17070; MetaNetX MNXR105042

127. GDP-4-dehydro-6-deoxy-D-mannose epimerase (GDMANE), EC 5
   GDP-4-dehydro-6-deoxy-D-mannose => GDP-4-oxo-L-fucose  (cytosol)
   Genes: fcl [SFxv_2352]
   MetaNetX MNXR100087

128. GDP-4-oxo-L-fucose reductase (GOFUCR), EC 1.1.1.271
   GDP-4-oxo-L-fucose + H+ + NADPH => GDP-L-fucose + NADP+  (cytosol)
   Genes: fcl [SFxv_2352]
   MetaNetX MNXR100393

129. GDP-mannose mannosyl hydrolase (GDPMNH)
   GDP-D-mannose + H2O => GDP + H+ + D-Mannose  (cytosol)
   Genes: gmm [SFxv_2351]
   Rhea 28102, 28104; MetaNetX MNXR100091

130. GDP-mannose phyrophosphatase (GDPMNP), EC 3.6.1.-, 3.6.1.21
   GDP-D-mannose + H2O => GMP + 2 H+ + D-Mannose 1-phosphate  (cytosol)
   Genes: nudK [SFxv_2763]
   Rhea 27981, 27980; KEGG R00881; MetaNetX MNXR100092

131. Mannose-1-phosphate guanylyltransferase (GDP) (MAN1PT2), EC 2.7.7.22
   GDP + H+ + D-Mannose 1-phosphate => GDP-D-mannose + Phosphate  (cytosol)
   Genes: cpsB [SFxv_2349]
   Rhea 12906, 12908; KEGG R00883; MetaNetX MNXR101376

132. GDP-D-mannose dehydratase (GMAND), EC 4.2.1.47
   GDP-D-mannose => GDP-4-dehydro-6-deoxy-D-mannose + H2O  (cytosol)
   Genes: gmd [SFxv_2353]
   Rhea 23823, 23822; KEGG R00888; MetaNetX MNXR100377

Genes: fabF, fabB, fabA, fabZ, aas, acpP, rffT, fabG, rfe, rffM, ddlA, ddlB, fabI, acpH, tesB, fadD, fadK, glmU, rfbA, rffH, galU, fcl, gmm, nudK, glmS, murI, gmd, cpsB, suhB, mraY, glmM, rffC, rffA, rfbD, rffG, rfbB, murE, rffD, rffE, murA, murG, murD, murC, murB, ybjG, pgpB, bacA, murF, arnC, rfbC